Pathway: pyridoxine 5'-phosphate biosynthesis
Organism: Helicobacter acinonychis (strain Sheeba)

Class: Cofactor biosynthesis

Sub-pathway: pyridoxine 5'-phosphate from D-erythrose 4-phosphate
Step 4 of 5: 4-hydroxythreonine-4-phosphate dehydrogenase, gene pdxA (Hac_0032), UniProt Q17ZN0, EC 1.1.1.262
  4-(phosphooxy)-L-threonine + NAD(+) = 3-amino-2-oxopropyl phosphate + CO2 + NADH [RHEA:32275]
  Cofactors: Zn(2+), Mg(2+), Co(2+)
  Location: Cytoplasm
  Function: Catalyzes the NAD(P)-dependent oxidation of 4-(phosphooxy)-L-threonine (HTP) into 2-amino-3-oxo-4-(phosphooxy)butyric acid which spontaneously decarboxylates to form 3-amino-2-oxopropyl phosphate (AHAP).
  Evidence for the pathway: by sequence model
Step 5 of 5: Pyridoxine 5'-phosphate synthase, gene pdxJ (Hac_0031), UniProt Q17ZN1, EC 2.6.99.2
  3-amino-2-oxopropyl phosphate + 1-deoxy-D-xylulose 5-phosphate = pyridoxine 5'-phosphate + phosphate + 2 H2O + H(+) [RHEA:15265]
  Location: Cytoplasm
  Function: Catalyzes the complicated ring closure reaction between the two acyclic compounds 1-deoxy-D-xylulose-5-phosphate (DXP) and 3-amino-2-oxopropyl phosphate (1-amino-acetone-3-phosphate or AAP) to form pyridoxine 5'-phosphate (PNP) and inorganic phosphate.
  Evidence for the pathway: by sequence model
